Deferiprone
Rattus norvegicus, Comparative Toxicogenomics Database, MeSH D000077543

Interactions in context:
- Deferiprone inhibits the reaction [ferrous sulfate results in increased phosphorylation of AKT1 protein] (PMID 17172471)
- Deferiprone inhibits the reaction [Iron results in increased phosphorylation of AKT1 protein] (PMID 17172471)
- Deferiprone inhibits the reaction [[Lipopolysaccharides co-treated with Fructose co-treated with Copper deficiency] results in increased expression of CCL2 protein] (PMID 25813056)
- Deferiprone inhibits the reaction [ferrous sulfate results in increased activity of [CHUK protein binds to IKBKB protein]] (PMID 17172471)
- Deferiprone inhibits the reaction [Iron results in increased activity of [CHUK protein binds to IKBKB protein]] (PMID 17172471)
- Deferiprone inhibits the reaction [erastin results in increased expression of FTH1 protein] (PMID 32937103)
- Deferiprone inhibits the reaction [ferrous sulfate results in increased phosphorylation of MAPK1 protein] (PMID 17172471)
- Deferiprone inhibits the reaction [Iron results in increased phosphorylation of MAPK1 protein] (PMID 17172471)
- Deferiprone inhibits the reaction [ferrous sulfate results in increased phosphorylation of MAPK3 protein] (PMID 17172471)
- Deferiprone inhibits the reaction [Iron results in increased phosphorylation of MAPK3 protein] (PMID 17172471)
- Deferiprone inhibits the reaction [Doxorubicin results in decreased activity of SOD1 protein] (PMID 17007740)

Effects on cell and tissue processes:
- Deferiprone inhibits the reaction [erastin results in increased ferroptosis], in PC12 Cells (PMID 32937103)
